G13 signaling pathway
Mus musculus pathway, WikiPathways WP298
This pathway was inferred from Homo sapiens pathway WP524(r21780)] with a 89% conversion rate.
Classified as: G protein mediated signaling pathway via Galpha12/Galpha13 family

The G13 subunit is an alpha unit of heterotrimeric G proteins that regulates cell processes through the use of guanine nucleotide exchange factors. G13 regulates actin cytoskeletal remodeling in cells and is essential for receptor tyrosine kinase-induced migration of fibroblast and endothelial cells.

Source: Wikipedia

How the pathway is wired:
- Gna13 -> Arhgef1
- Arhgef1 -> Rhoa
- Rhoa -> (Rtkn, Pkn1, Rhpn2, Mybph, Cit, Rock1, Rock2)
- Rhoa -> Diap1 (Diaph1) + Pip4k2a
- Rhoa -> Activated Rho A (with Pik3r2)
- (Rtkn, Pkn1, Rhpn2, Mybph, Cit, Rock1, Rock2) -> Contraction & Actin-Myosin Interaction, Focal Adhesion Stress Fiber Contraction (with (Ppp1cb, Myl1); dashed line)
- Diap1 (Diaph1) -> Pfn1 (dashed line)
- Pfn1 -> Actin Polymerization (dashed line)
- Activated Rho A -> (Arhgdib, Arhgdig)
- (Arhgdib, Arhgdig) -> Cdc42
- (Arhgdib, Arhgdig) -> Rac1
- Cdc42 -> Tnk2
- Cdc42 -> (Wasl, Was)
- Cdc42 -> (Iqgap2, Iqgap1, Pik3cd, Pik3cb, Pak3, Map3k4, Pik3ca, Rps6kb1)
- (Wasl, Was) -> Calm1
- Calm1 -> Actin Polymerization Filopodia Formation (dashed line)
- Rac1 -> (Sra1, Sh3rf1, Pip4k2a)
- Rac1 -> Limk1 (dashed line)
- Rac1 -> (Iqgap2, Iqgap1, Pik3cd, Pik3cb, Pak3, Map3k4, Pik3ca, Rps6kb1)
- Limk1 -> (Cfl2, Cfl1)
- (Cfl2, Cfl1) -| Disassembly of Actin (dashed line)
- Cit -> Cytokinesis (dashed line)
- Pip4k2a -> Actin Polymerization (dashed line)
- Sra1 -> Membrane Ruffling (dashed line)
- Sh3rf1 -> Mapk10
- Mapk10 -> Anti-Apoptotic
- Pak3 -> Stress Fiber Disappearance (dashed line)
- Iqgap2 -> Actin Reorganization Cell-Cell Adhesion

Members (38): Rtkn, Pkn1, Cfl2, Rhpn2, Rhoa, Pfn1, Arhgef1, Sra1, Gna13, Iqgap2, Iqgap1, Pik3cd, Arhgdib, Pik3cb, Sh3rf1, Limk1, Mybph, Rac1, Tnk2, Pak3, Pip4k2a, Mapk10, Calm1, Wasl, Pik3r2, Ppp1cb, Was, Map3k4, Myl1, Cit, Arhgdig, Rock1, Diaph1, Pik3ca, Cdc42, Rps6kb1, Rock2, Cfl1

References:
- Neves SR et al. (2002) G protein pathways. Science. PMID 12040175